SynGO synapse annotation of Syne1
Organism: Rattus norvegicus
Type: Gene Ontology causal activity model
Rationale: Figure 4: Confocal imaging of hippocampal neuronal cultures with co-staining for Homer1c-mCherry and CPG2-GFP (CPG2/SYNE1) show this protein is localized at the postsynapse. Figure 5: time-lapse experiments on neurons co-expressing Homer1c and fluorophore-tagged CPG2 showed high association with PSDs. Figure 7: Shank knockdown reduced clathrin-positive PSDs and association of some endocytic proteins with PSD, but not CPG2 for which EZ localizating is seemingly independent of PSD-EZ coupling via Shank. "Unfortunately for CPG2, we were not able to obtain high-density localization maps and were unable to draw any conclusions about the nanoscale organization of CPG2 at the EZ.". Experimental description: M&M: "Hippocampal cultures were prepared from brain of embryonic day 18 (E18) Wistar rats (both genders) as described before (Scheefhals et al., 2019)" GFP-CPG2 was obtained by replacing the HA-tag in the HA-CPG2 construct (gift from Dr. Nedivi) using Gibson assembly. shCPG2 was a gift from Dr. Nedivi. regarding the target protein sequence; Cottrell JR, et al. "CPG2: a brain- and synapse-specific protein that regulates the endocytosis of glutamate receptors" Neuron. 2004. PMID:15541315 "Mouse monoclonal anti-CPG2 antibody 200A6.1 (IgG1) was generated against the peptide RKLESTLTGLEQSRERQERR (ResGen)" Which refers to sigma Anti-SYNE1 Antibody, clone 200A6, MABN857. Which in turn links to uniprot ID Q63128 (supposed brain-specific splice variant of SYNE1)
Gene products: Syne1

Annotated activities:
1. activity of Syne1 [PMID 35072626]
   occurs in: postsynaptic endocytic zone (part of hippocampal formation) [PMID 35072626]